Manipulating the PD-1 pathway to improve immunity
Manipulating the PD-1 pathway to improve immunity. Alice O. Kamphorst, et al. Curr Opin Immunol. ;25(3):381-388. PMC5946314, F3

During chronic infections, antigen specific T cells are exhausted due to PD-1 inhibitory signals and lack of positive co-stimulation. PD-1 pathway blockade promotes T cell activation by shifting the balance of signals delivered by cognate APCs from suppressive to activating. When rescued T cells recognize antigen in the periphery, in the absence of PD-1 engagement, T cells can assume full effector function and eliminate target cells []. Similar mechanisms also occur in cancer patients.
